Pathway figure: Signaling pathways regulating IL-10 expression in T cells
Paper: Mechanisms of Interleukin-10-Mediated Immunosuppression in Viral Infections. Zijing Guo, et al. Pathogens. 2025 Oct;14(10). PMC12567269, F2
Possible Homo sapiens genes, matched automatically to the figure's text: CD46, CD28, IL4R, IL21R, STAT1, STAT3, STAT4, STAT6, GATA3, MTOR

Caption: Signaling pathways regulating IL-10 expression in T cells. “?” indicates that the regulatory mechanism is still unclear. In T cells, the activation of the TCR and co-stimulatory molecules, such as CD28 and CD46, initiates the synthesis of IL-10 through a complex signaling cascade involving NF-κB, NFAT, and c-Maf. This process is often accompanied by the secretion of cytokines, including IFN-γ, IL-4, IL-27, and IL-21, which activate specific STAT proteins—STAT4, STAT6, and STAT3. In the nucleus, transcription factors such as AP-1, GATA3, and RORγt enhance IL-10 transcription. Metabolic reprogramming, like short-chain fatty acids pentanoate, modulates IL-10 production
